Class: protein

Members:
1. regulator of G-protein signaling 17: RGS17 (regulator of G protein signaling 17)
2. regulator of G-protein signaling 19: RGS19 (regulator of G protein signaling 19)
3. regulator of G-protein signaling 20: RGS20 (regulator of G protein signaling 20)

Target family: RZ family